A biochemical reaction

## Equation
Pentanamide + H2O <=> Pentanoate + Ammonia

## Compounds
  H2O (C00001, H2O)
  Ammonia (C00014, NH3)
  Pentanoate (C00803, C5H10O2)
  Pentanamide (C01842, C5H11NO)

## Substrate-product pairs
  Pentanoate / Pentanamide (RC00010)

This reaction is pentanamide amidohydrolase.
KEGG reaction R02938

## Enzymes
  pentanamidase (EC 3.5.1.50)

## Cross-references
  RHEA: 10003
